A KEGG ortholog group

[Functional classification]
* KEGG Orthology (KO) > Brite Hierarchies > Protein families: metabolism > Peptidases and inhibitors
* Enzymes > 3. Hydrolases > 3.4  Acting on peptide bonds (peptidases) > 3.4.21  Serine endopeptidases > 3.4.21.99  this ortholog
* Peptidases and inhibitors > Serine peptidases > Family S1: chymotrypsin family

The ortholog described above: spermosin
KEGG ortholog K20751
EC: 3.4.21.99

[References]
* Kodama E et al. Spermosin, a trypsin-like protease from ascidian sperm: cDNA cloning, protein structures and functional analysis. Eur J Biochem 269:657-63 (2002) PMID:11856325
